Relations of Homo sapiens GPT in Comparative Toxicogenomics Database, through Pathway Commons
Gene-to-gene relations here were derived automatically, often by joining two papers through a shared chemical. They need not mean that one gene acts on the other.

GPT has its expression controlled by NFE2L2 [PMID 30682494]; POSTN [PMID 32344006]; PPARA [PMID 19710929].
GPT has its state changed by AGL [PMID 24700805, 37586544]; AHR [PMID 8738555, 37586544]; CHRM2 [PMID 32234387]; CHRM4 [PMID 32234387]; CYP3A4 [PMID 24246759, 36442613]; DEK [PMID 28558019, 37586544]; ESR1 [PMID 31520823, 37586544]; FAM66C [PMID 34418280, 37586544]; FGF21 [PMID 15902306, 37586544]; G3BP1 [PMID 35945655, 37586544]; GSTP1 [PMID 24246759, 36442613]; HNF1B [PMID 32623698, 37586544]; IGF1 [PMID 29330302, 37586544]; INS [PMID 3511099, 7956951, 8725009, 8895337, 9589670, 11162573 and 20 more]; KCND2 [PMID 34418280, 37586544]; LPL [PMID 20628023, 37586544]; MIR23B [PMID 34418280, 37586544]; NAT2 [PMID 37586544]; NFATC4 [PMID 34192554]; NR0B2 [PMID 22062806, 37586544]; NR1I2 [PMID 24204015, 26616219, 37586544]; NUPR1 [PMID 16822955, 37586544]; PKM [PMID 22574221, 37586544]; PON2 [PMID 16185677, 37586544]; PPARA [PMID 20404010, 37586544].
GPT has its state changed by PPARG [PMID 32623698, 37586544]; RBP4 [PMID 31228551, 37586544]; RETN [PMID 14671216, 37586544]; RNASEL [PMID 24651439, 37586544]; SGK2 [PMID 24204015, 37586544]; SLC2A1 [PMID 21265952, 23615963, 37586544]; SLC5A1 [PMID 23927891, 37586544]; TNF [PMID 7956951, 20943792, 37586544]; YWHAZ [PMID 35945655, 37586544].
GPT is affected by (+)-pilocarpine [PMID 32234387]; 1-naphthyl isothiocyanate [PMID 27317372, 30352267, 32976922, 36008890, 36581201, 37348807]; 4,4'-sulfonyldiphenol [PMID 31601247]; 4-phenylbutyric acid [PMID 27470132]; Arsenic [PMID 25304211]; Arsenic Trioxide [PMID 23283742, 24948398, 29751151]; Chlorodibromomethane [PMID 25847167]; Di-n-octyl phthalate [PMID 34822940]; Glucose [PMID 37586544]; Glyphosate [PMID 35850439]; Gold [PMID 28433809, 36057382]; N-Nitrosopyrrolidine [PMID 32234424]; N-acetylsphingosine [PMID 33959992]; O-methyleugenol [PMID 32234424]; Resveratrol [PMID 23557933]; Ribociclib [PMID 29655783]; Rosiglitazone [PMID 25572481]; Triptolide [PMID 23836259, 30682494, 32987112, 36520315, 36990132]; acetaldehyde [PMID 35158046]; aflatoxin B1 [PMID 20106945, 22100608, 32234424]; alectinib [PMID 29655783]; amiodarone [PMID 8522712, 22291062, 24685772, 25900201, 32084307, 34259586]; anthra[1,9-cd]pyrazol-6(2H)-one [PMID 33959992]; artenimol [PMID 27939985]; benzo[a]pyrene [PMID 20106945, 27901495, 32234424].
GPT is affected by bis(2-ethylhexyl) phthalate [PMID 28025108, 30284816, 31486570, 31979393, 34822940, 37753369]; bisphenol A [PMID 31601247]; bosutinib [PMID 29655783]; cabozantinib [PMID 29655783]; cadmium atom [PMID 35301059]; catalpol [PMID 30682494]; ceritinib [PMID 29655783]; chloroquine [PMID 36482696]; cisplatin [PMID 17604343, 27392435, 28073184, 28371137, 30842369, 33661552 and 1 more]; clozapine [PMID 36482696]; crizotinib [PMID 29655783]; cyclosporin A [PMID 20106945]; cypermethrin [PMID 32573024]; dabrafenib [PMID 27458080]; diclofenac [PMID 36442613]; dicrotophos [PMID 28302478]; diquat; disodium selenite [PMID 18175754]; docosahexaenoic acid [PMID 29751151]; ethanol [PMID 24769256, 25455889, 25460735, 25859307, 26115886, 26769846 and 27 more]; fipronil [PMID 35850439]; folic acid [PMID 16877991, 21867686, 31328769]; fulvestrant [PMID 31601247]; gallic acid [PMID 30853489]; gefitinib [PMID 29655783].
GPT is affected by ginkgolide B [PMID 32976958]; hexadecanoic acid [PMID 28073184, 32976958]; hydrogen peroxide [PMID 29463041, 37894611]; hydroquinone O-beta-D-glucopyranoside [PMID 34346143]; ibrutinib [PMID 29655783]; icariside II [PMID 35802278]; imatinib methanesulfonate [PMID 29655783]; imidacloprid [PMID 35850439]; iron dichloride [PMID 35984750]; isoniazide [PMID 31332904]; lapatinib [PMID 29655783]; nilotinib [PMID 29655783]; oleic acid [PMID 32976958]; oltipraz [PMID 33959992]; osimertinib [PMID 29655783]; palbociclib [PMID 29655783]; paracetamol [PMID 15669031, 16687475, 19085960, 19246379, 19267363, 20166895 and 66 more]; perfluorodecanoic acid [PMID 29156323]; perfluorohexanesulfonic acid [PMID 37355130]; perfluorononanoic acid [PMID 29156323, 32588087]; perfluorooctanoic acid [PMID 29156323]; pirinixic acid [PMID 19710929]; poly(ethylene imine) [PMID 28433809]; polyphosphates [PMID 27458080, 27481191]; ponatinib [PMID 29655783].
GPT is affected by quercetin [PMID 31332904]; regorafenib [PMID 29655783]; rifampicin [PMID 24685772, 27470132, 35544702]; rimonabant [PMID 28705172, 30365523]; saponin [PMID 30682494]; silibinin [PMID 34346143, 35158046]; sodium sulfite [PMID 23973939]; solanesol [PMID 37586544]; sorafenib [PMID 29655783]; sunitinib [PMID 29655783]; tetrachloromethane [PMID 10757424, 25747392, 32234387]; urethane [PMID 28818685]; valproic acid [PMID 29154799, 33007364]; vandetanib [PMID 29655783].